Pathway figure: Schematic of tumor cell interactions in the brain
Paper: Breast cancer brain metastases: biology and new clinical perspectives. Isabell Witzel, et al. Breast Cancer Res. 2016;18:8. PMC4717619, F1
Possible Homo sapiens genes, matched automatically to the figure's text: PTEN, NOTCH1, CXCL12, CXCR4, JAG2, IL6, JAG1, ROR1, EGFR
Possible Mus musculus genes, matched automatically to the figure's text: Pten, Notch1, Cxcl12, Cxcr4, Jag2, Il6, Jag1, Ror1, Egfr

Caption: Schematic of tumor cell interactions in the brain. An intensive direct and indirect cross-talk between the resident cells and tumor cells needs to occur for circulating tumor cells to pass through the BBB and grow in the brain. These interactions, in addition to the genetic predisposition of the tumor cells, result in a multitude of pathway activations in both tumor and host cells. BBB blood–brain barrier, EGFR epidermal growth factor receptor, GABA gamma-aminobutyric acid, HER human epidermal growth factor receptor, IL interleukin, JAG jagged, MMP matrix metalloproteinase, TGF transforming growth factor, VEGF vascular endothelial growth factor
